C1b-C1c:*-O1a:C1d+C6a-C1c+C6a; C1d-C1c:O1a-*:C1b+C1b+C6a-C1b+C1c+C6a; O1a-O1a:C1d+*-*+C1c:*-*
KEGG reaction class RC00497 (atom-type changes at the reaction centre, the different atoms and the matched atoms)

[Substrate-product pairs]
* 2-Benzylmalic acid / 3-Benzylmalic acid
* (R)-(Homo)2-citrate / (-)-threo-Iso(homo)2-citrate
* 2-(3'-Methylthio)propylmalic acid / 3-(3'-Methylthio)propylmalic acid
* 2-(5'-Methylthio)pentylmalic acid / 3-(5'-Methylthio)pentylmalic acid
* 2-(4'-Methylthio)butylmalic acid / 3-(4'-Methylthio)butylmalic acid
* 2-(7'-Methylthio)heptylmalic acid / 3-(7'-Methylthio)heptylmalic acid
* 2-(6'-Methylthio)hexylmalic acid / 3-(6'-Methylthio)hexylmalic acid
* (R)-(Homo)3-citrate / (-)-threo-Iso(homo)3-citrate
* 2-(2'-Methylthio)ethylmalic acid / 3-(2'-Methylthio)ethylmalic acid
* Citrate / Isocitrate
* 2-Phosphinomethylmalate / 3-Phosphinomethylmalate
* (R)-2-Hydroxybutane-1,2,4-tricarboxylate / Homoisocitrate

[Reactions]
* 2-Benzylmalic acid <=> 3-Benzylmalic acid (R10501)
* (R)-(Homo)2-citrate <=> (-)-threo-Iso(homo)2-citrate (R10391)
* 2-(3'-Methylthio)propylmalic acid <=> 3-(3'-Methylthio)propylmalic acid (R08624)
* 2-(5'-Methylthio)pentylmalic acid <=> 3-(5'-Methylthio)pentylmalic acid (R08634)
* 2-(4'-Methylthio)butylmalic acid <=> 3-(4'-Methylthio)butylmalic acid (R08628)
* 2-(7'-Methylthio)heptylmalic acid <=> 3-(7'-Methylthio)heptylmalic acid (R08645)
* 2-(6'-Methylthio)hexylmalic acid <=> 3-(6'-Methylthio)hexylmalic acid (R08641)
* (R)-(Homo)3-citrate <=> (-)-threo-Iso(homo)3-citrate (R10394)
* 2-(2'-Methylthio)ethylmalic acid <=> 3-(2'-Methylthio)ethylmalic acid (R08620)
* Citrate <=> Isocitrate (R01324)
* 2-Phosphinomethylmalate <=> 3-Phosphinomethylmalate (R11408)
* (R)-2-Hydroxybutane-1,2,4-tricarboxylate <=> Homoisocitrate (R09720)

[Pathways]
* Phenylalanine, tyrosine and tryptophan biosynthesis (rn00400)
* Phosphonate and phosphinate metabolism (rn00440)
* Glucosinolate biosynthesis (rn00966)
* Metabolic pathways (rn01100)
* Biosynthesis of secondary metabolites (rn01110)
* Microbial metabolism in diverse environments (rn01120)
* Carbon metabolism (rn01200)
* 2-Oxocarboxylic acid metabolism (rn01210)
* Biosynthesis of amino acids (rn01230)
* Biosynthesis of cofactors (rn01240)

[Orthologs]
* aconitate hydratase [EC:4.2.1.3] (K01681)
* aconitate hydratase 2 / 2-methylisocitrate dehydratase [EC:4.2.1.3 4.2.1.99] (K01682)
* 3-isopropylmalate/(R)-2-methylmalate dehydratase large subunit [EC:4.2.1.33 4.2.1.35] (K01703)
* methanogen homoaconitase large subunit [EC:4.2.1.114] (K16792)
* methanogen homoaconitase small subunit [EC:4.2.1.114] (K16793)
* 3-benzylmalate isomerase [EC:4.2.1.-] (K17749)
* phosphinomethylmalate isomerase [EC:4.2.1.166] (K20930)
* 3-isopropylmalate/methylthioalkylmalate dehydratase small subunit [EC:4.2.1.33 4.2.1.170] (K21359)
* aconitate hydratase A / 2-methylisocitrate dehydratase [EC:4.2.1.3 4.2.1.99] (K27802)
